diacylglycerol biosynthesis (PUFA enrichment in oilseed)

Organism: Arabidopsis thaliana
Source: AraCyc PMN 17

Reactions in order:
1. a phosphatidylcholine + a 1,2-diacyl-sn-glycerol => a 1,2-diacyl-sn-glycerol + a phosphatidylcholine (EC 2.7.8; RXN-12386)
   enzyme: phosphatidylcholine:diacylglycerol cholinephosphotransferase, encoded by AT3G15820
   enzyme: enzyme, encoded by AT3G15830
2. a phosphatidylcholine + CMP + H+ <=> a 1,2-diacyl-sn-glycerol + CDP-choline (EC 2.7.8.2; RXN-5781)
   enzyme: CDP-choline:1,2-diacylglycerol cholinephosphotransferase, encoded by ATAAPT2 (AT3G25585); inhibited by Ca2+, CMP (allosteric)
   enzyme: CDP-choline:1,2-diacylglycerol cholinephosphotransferase, encoded by AT1G13560; inhibited by CMP (allosteric), Ca2+

Genes (4): ROD1, AT3G15830, AAPT2, AAPT1

Identifier: PWY-6804
Pathway class: Fatty Acid and Lipid Biosynthesis
Linked pathways: a phosphatidylcholine -> phospholipid desaturation; a 1,2-diacyl-sn-glycerol -> diacylglycerol and triacylglycerol biosynthesis
References: PMID 19833868, 19329563

Summary:
Supporting evidence for this pathway in Arabidopsis thaliana col: This pathway is on the list of Accept-If-Predicted Pathways (AIPP) generated for the COMET project, which includes pathways that are present widely throughout the plant kingdom. The AIPP list contains pathways that are automatically accepted if they are predicted for any plant species database. However, AIPP pathways are not automatically imported into databases if they are not predicted by the Pathologic program. Summary from MetaCyc: Triacyglycerols (TAG) from vegetable oils are a major source of essential fatty acids in human diet, namely polyunsaturated fatty acids (PUFA) linoleate (18:2) and linolenate (18:3). In oilseeds, TAG is synthesized via the Kennedy pathway, where the precursor diacylglycerol (DAG) is de novo synthesized from glycerol-3-phosphate. In addition to the Kennedy pathway, there are several other paths supplying DAG for TAG biosynthesis during seed development in plants [PMID 19329563]. Since further desaturation of 18:1 to form 18:2 and 18:3 occurs mainly in phosphatidylcholine (PC, see phospholipid desaturation), together, these alternative paths in converting PC to DAG can provide enrichment of the PUFA content in TAG. 1) reverse reaction of CDP-choline:1,2-diacylglycerol cholinephosphotransferase (CPT, 2.7.8.2) Radio tracer studies using microsomes isolated from developing safflower cotyledons indicated that CPT catalyzes a reversible exchange of diacylglycerol moieties between pools of PC and DAG. The maximum activity of CPT coincides with the maximum rate of accumulation of PC and TAG. It is very plausible that the releasing of PUFA-contained DAG from PC, catalyzed by the reverse activity of CPT, may contribute to the enrichment of PUFA in TAG. 2) phosphatidylcholine:diacylglycerol cholinephosphotransferase A novel enzyme was recently isolated from Arabidopsis [PMID 19833868]. The Arabidopsis phosphatidylcholine:diacylglycerol cholinephosphotransferase, encoded by ROD1, catalyzes the transfer of phosphocholine head group from PC to DAG. The interconversion of PC and DAG catalyzed by ROD1 provides a major route through which 18:1 (in DAG) enters PC for further desaturation, and in turn the PUFAs 18:2 and 18:3 (in PC) re-enter to the DAG pool for TAG biosynthesis. Arabidopsis ROD1 mutants had a 40% reduction of 18:2 and 18:3 in the seed TAG. It was postulated that a phospholipase C (3.1.4.3) activity may also generate DAG for TAG synthesis. However no such activity has been reported in developing seeds [PMID 19329563]. Besides the paths depicted here, an acyl editing mechanism also exists that can further enrich PUFA in oilseed TAG [PMID 19329563].
